Reduced-cytochromes-c2 (cpd28080) in ModelSEED biochemistry

formula C34H32FeN4O4R2S2, charge -2; SMILES *SC(C)C1=C(C)C2=[N+]3C1=Cc1c(C)c(CCC(=O)[O-])c4[n]1[Fe-2]31[n]3c(c(C)c(C(C)S*)c3=C2)=CC2=[N+]1C(=C4)C(CCC(=O)[O-])=C2C

Synonyms: a ferrocytochrome c2; a reduced cytochrome c2

MetaCyc Reduced-cytochromes-c2

Formed in:
- NADPH + 2 Oxidized-cytochromes-c2 <=> NADP + H+ + 2 Reduced-cytochromes-c2 (rxn20265, EC 1.6.2.5)
- H2O + Methyl sulfide + 2 Oxidized-cytochromes-c2 <=> 2 H+ + DMSO + 2 Reduced-cytochromes-c2 (rxn25825, EC 1.8.2.4)
- H2O [outside] + Methyl sulfide [outside] + 2 Oxidized-cytochromes-c2 [inside] <=> 2 H+ [outside] + DMSO [outside] + 2 Reduced-cytochromes-c2 [inside] (rxn58703)
- e- [outside] + Oxidized-cytochromes-c2 [inside] <=> Reduced-cytochromes-c2 [inside] (rxn59198)